Relations of Homo sapiens SLC27A6 in Recon X, through Pathway Commons
Pathway Commons derived these pairs by rule from the database's reactions. Any PMIDs belong to those reactions, and may not test the pair.

SLC27A6 catalyses a step that follows the step catalysed by AACS [PMID 12623130, 16357361, 16868315, 17495600, 17901542]; AANAT [PMID 8661026, 16357361, 16868315, 17495600, 17901542]; ACAT2 [PMID 16357361, 16868315, 17495600, 17901542]; ACOT12 [PMID 6109001, 16357361, 16868315, 16951743, 16951744, 17495600 and 1 more]; ACOT6 [PMID 9153233, 10092594, 10578051, 10817395, 10944470, 11013297 and 8 more]; ACP2 [PMID 3741411, 6884990, 10884298, 12239217, 12543708, 15026425 and 4 more]; ACP3 [PMID 3741411, 6884990, 10884298, 12239217, 12543708, 15026425 and 4 more]; ACP5 [PMID 3741411, 6884990, 10884298, 12239217, 12543708, 15026425 and 4 more]; ACP6 [PMID 3741411, 6884990, 10884298, 12239217, 12543708, 15026425 and 4 more]; ACSL1 [PMID 15292367, 16357361, 16868315, 17495600, 17901542]; ACSL3 [PMID 15292367, 16357361, 16868315, 17495600, 17901542]; ACSL4 [PMID 15292367, 16357361, 16868315, 17495600, 17901542]; AGPAT1 [PMID 16357361, 16868315, 17495600, 17901542]; AGPAT2 [PMID 16357361, 16868315, 17495600, 17901542]; AGPAT4 [PMID 16357361, 16868315, 17495600, 17901542]; AGPAT5 [PMID 16357361, 16868315, 17495600, 17901542]; ALDH1A3 [PMID 6884990, 12810727, 16357361, 16868315, 17495600, 17901542]; ALDH3A1 [PMID 6884990, 12810727, 16357361, 16868315, 17495600, 17901542]; ALDH3B1 [PMID 6884990, 12810727, 16357361, 16868315, 17495600, 17901542]; ALDH3B2 [PMID 6884990, 12810727, 16357361, 16868315, 17495600, 17901542]; ALPG [PMID 3741411, 6884990, 10884298, 12239217, 12543708, 15026425 and 4 more]; ALPI [PMID 3741411, 6884990, 10884298, 12239217, 12543708, 15026425 and 4 more]; ALPL [PMID 3741411, 6884990, 10884298, 12239217, 12543708, 15026425 and 4 more]; ALPP [PMID 3741411, 6884990, 10884298, 12239217, 12543708, 15026425 and 4 more]; BAAT [PMID 9153233, 10092594, 10578051, 10817395, 10884298, 10944470 and 10 more].
SLC27A6 catalyses a step that follows the step catalysed by CHAT [PMID 10861222, 16357361, 16868315, 17495600, 17901542]; COASY [PMID 16357361, 16868315, 17495600, 17901542]; CPT1A [PMID 44, 1988962, 3955080, 7551818, 7977144, 8214594 and 34 more]; CPT1B [PMID 44, 1988962, 3955080, 7551818, 7977144, 8214594 and 34 more]; CPT1C [PMID 44, 1988962, 3955080, 7551818, 7977144, 8214594 and 34 more]; CPT2 [PMID 44, 1988962, 3955080, 7551818, 7977144, 8214594 and 34 more]; DGAT1 [PMID 11481335, 16357361, 16868315, 17495600, 17901542]; DGAT2 [PMID 11481335, 16357361, 16868315, 17495600, 17901542]; ELOVL4 [PMID 11138005, 15189125, 16357361, 16868315, 17495600, 17901542]; ENPP1 [PMID 3741411, 6884990, 10884298, 12239217, 12543708, 15026425 and 4 more]; FASN [PMID 2669958, 11756679, 15507492, 16357361, 16868315, 17495600 and 1 more]; GNPAT [PMID 9459311, 16357361, 16868315, 17495600, 17901542]; GNPNAT1 [PMID 16357361, 16868315, 17495600, 17901542]; GPAT4 [PMID 16357361, 16868315, 17495600, 17901542]; GPD2 [PMID 1924964, 2009071, 2884217, 7341659, 10843999, 16357361 and 3 more]; HIBCH [PMID 8824301, 16357361, 16868315, 17495600, 17901542]; HMGCR [PMID 6833883, 16357361, 16868315, 17015489, 17495600, 17901542 and 1 more]; HMGCS1 [PMID 1358203, 16357361, 16868315, 17495600, 17901542]; HMGCS2 [PMID 1358203, 16357361, 16868315, 17495600, 17901542]; IDH1 [PMID 1735445, 1988962, 2355017, 6361812, 7892212, 16357361 and 3 more]; IDH2 [PMID 1735445, 1988962, 2355017, 6361812, 7892212, 16357361 and 3 more]; LEFTY1 [PMID 438652, 6173037, 10749848, 10884298, 15026425, 16357361 and 3 more]; MOGAT1 [PMID 16357361, 16868315, 17495600, 17901542]; MOGAT2 [PMID 16357361, 16868315, 17495600, 17901542]; NUDT12 [PMID 3741411, 6884990, 10884298, 12239217, 12543708, 15026425 and 4 more].
SLC27A6 catalyses a step that follows the step catalysed by PIGW [PMID 14517336, 16357361, 16868315, 17495600, 17901542]; PYCR1 [PMID 438652, 6173037, 10749848, 10884298, 15026425, 16357361 and 3 more]; PYCR2 [PMID 438652, 6173037, 10749848, 10884298, 15026425, 16357361 and 3 more]; PYCR3 [PMID 438652, 6173037, 10749848, 10884298, 15026425, 16357361 and 3 more]; SAT1 [PMID 12803540, 16357361, 16868315, 17495600, 17901542]; SAT2 [PMID 12803540, 16357361, 16868315, 17495600, 17901542]; SLC25A16 [PMID 14598172, 16357361, 16868315, 17495600, 17901542]; SLC27A2 [PMID 16357361, 16868315, 17495600, 17901542]; SLC33A1 [PMID 16357361, 16868315, 17495600, 17901542]; SOAT1 [PMID 8407899, 15850387, 16357361, 16868315, 17495600, 17901542]; SOAT2 [PMID 16357361, 16868315, 17495600, 17901542]; SPTLC1 [PMID 16357361, 16868315, 17495600, 17901542]; SPTLC2 [PMID 16357361, 16868315, 17495600, 17901542].
SLC27A6 catalyses a step that precedes the step catalysed by AACS [PMID 12623130, 16357361, 16868315, 17495600, 17901542]; ABCD1 [PMID 16357361, 16868315, 17495600, 17901542, 18854420]; ABCD2 [PMID 16357361, 16868315, 17495600, 17901542, 18854420]; ACSL1 [PMID 15292367, 16357361, 16868315, 17495600, 17901542]; ACSL3 [PMID 15292367, 16357361, 16868315, 17495600, 17901542]; ACSL4 [PMID 15292367, 16357361, 16868315, 17495600, 17901542]; AK1 [PMID 16357361, 16868315, 17495600, 17901542]; AK5 [PMID 9434148, 16357361, 16868315, 17495600, 17901542]; AK7 [PMID 16357361, 16868315, 17495600, 17901542]; ALDH1A3 [PMID 11579996, 11946484, 16357361, 16868315, 17495600, 17901542]; ALDH3A1 [PMID 11579996, 11946484, 16357361, 16868315, 17495600, 17901542]; ALDH3B1 [PMID 11579996, 11946484, 16357361, 16868315, 17495600, 17901542]; ALDH3B2 [PMID 11579996, 11946484, 16357361, 16868315, 17495600, 17901542]; AMPD1 [PMID 1400401, 2345176, 16357361, 16868315, 17495600, 17901542]; AMPD2 [PMID 1400401, 2345176, 16357361, 16868315, 17495600, 17901542]; AMPD3 [PMID 1400401, 2345176, 16357361, 16868315, 17495600, 17901542]; BAAT [PMID 11980911, 16357361, 16868315, 17495600, 17901542]; CPT1A [PMID 16357361, 16868315, 17495600, 17901542]; CPT1B [PMID 16357361, 16868315, 17495600, 17901542]; CPT1C [PMID 16357361, 16868315, 17495600, 17901542]; CPT2 [PMID 16357361, 16868315, 17495600, 17901542]; FASN [PMID 9759482, 14598172, 16357361, 16868315, 17495600, 17901542 and 1 more]; GPD2 [PMID 1924964, 2009071, 2884217, 7341659, 10843999, 16357361 and 3 more]; LEFTY1 [PMID 438652, 6173037, 10749848, 10884298, 15026425, 16357361 and 3 more]; NT5C2 [PMID 11133996, 16357361, 16868315, 17495600, 17901542].
SLC27A6 catalyses a step that precedes the step catalysed by OXSM [PMID 9759482, 14598172, 16357361, 16868315, 17495600, 17901542 and 1 more]; PRPS1 [PMID 16357361, 16868315, 17495600, 17901542]; PRPS2 [PMID 16357361, 16868315, 17495600, 17901542]; PYCR1 [PMID 438652, 6173037, 10749848, 10884298, 15026425, 16357361 and 3 more]; PYCR2 [PMID 438652, 6173037, 10749848, 10884298, 15026425, 16357361 and 3 more]; PYCR3 [PMID 438652, 6173037, 10749848, 10884298, 15026425, 16357361 and 3 more]; SLC27A2 [PMID 16357361, 16868315, 17495600, 17901542].
SLC27A6 controls consumption of coenzyme A(4-) [PMID 16357361, 16868315, 17495600, 17901542]; trans-vaccenate(1-) [PMID 16357361, 16868315, 17495600, 17901542].
SLC27A6 controls production of adenosine 5'-monophosphate [PMID 16357361, 16868315, 17495600, 17901542].